Reaction: Starch <-> beta-Cyclodextrin (SABIO-RK)
MetaNetX Reaction: MNXR132183

Thermoanaerobacterium thermosulfurigenes: cyclomaltodextrin glucanotransferase (EC 2.4.1.19), amyA (P26827). Source: Thermoanaerobacterium thermosulfurigenes cyclodextrin glycosyltransferase (PMID 12492486).
  - Starch => beta-Cyclodextrin; recombinant; pH 6, 60 °C; concentration(Starch) 0.025, concentration(unknown compound) 0.0002 mg/ml, kcat 294 ± 4 s^-1, Km(Starch) 0 to 0.2 mg/ml